maackiain conjugates interconversion

Source: MetaCyc pathway diagram

Processes:
1. H2O + (-)-maackiain-3-O-glucoside => D-glucopyranose + (-)-maackiain
   catalysed by: isoflavone-7-O-glucoside β-glucosidase (inhibited by Hg2+)
2. (-)-maackiain + UDP-α-D-glucose => UDP + (-)-maackiain-3-O-glucoside + H+
   catalysed by: isoflavone-7-O-glucosyltransferase
3. (-)-maackiain-3-O-glucoside + malonyl-CoA => (-)-maackiain-3-O-glucoside-6''-malonate + coenzyme A
   catalysed by: isoflavone-7-O-glucoside-6''-O-malonyltransferase
4. H2O + (-)-maackiain-3-O-glucoside-6''-malonate => (-)-maackiain-3-O-glucoside + malonate + H+
   catalysed by: isoflavone-7-O-glucoside-6''-O-malonate malonylesterase (needs or is activated by succinate, citrate, D-threo-isocitrate, (S)-malate) (inhibited by Hg2+, p-hydroxymercuribenzoate)

Identifier: PWY-2701
